Phosphatidylethanolamine biosynthesis in Geobacillus sp. (strain WCH70)

Class: Phospholipid metabolism

Sub-pathway: phosphatidylethanolamine from CDP-diacylglycerol
Step 2 of 2: Phosphatidylserine decarboxylase proenzyme, gene psd (GWCH70_2462), UniProt C5D4W6, EC 4.1.1.65
  a 1,2-diacyl-sn-glycero-3-phospho-L-serine + H(+) = a 1,2-diacyl-sn-glycero-3-phosphoethanolamine + CO2 [RHEA:20828]
  Cofactors: pyruvate
  Location: Cell membrane; Peripheral membrane protein
  Evidence for the pathway: by sequence model
